EC 1.11.2.3: plant seed peroxygenase (BRENDA) (part 2 of 2)

Protein in Zea mays: studied in [Lequeu 2003, Rahman 2018b]
Substrates and products in Zea mays: oleic acid + cumene hydroperoxide -> ? [Lequeu 2003]; parathion ethyl + cumene hydroperoxide -> paraoxon + ? [Lequeu 2003]
Inhibitors (-) in Zea mays: disulfoton [Lequeu 2003]; paraoxon ethyl has no effect on oleic acid epoxidase activity [Lequeu 2003]; parathion ethyl (suicide inhibition) [Lequeu 2003]; parathion methyl [Lequeu 2003]; phorate [Lequeu 2003]; terbufos (48% residual activity at 0.01 mM and 27% residual activity at 0.02 mM) [Lequeu 2003]
Ki in Zea mays: 0.01 mM for terbufos (in 0.1 M KH2PO4, at pH 7.0 and 26°C) [Lequeu 2003]
IC50 in Zea mays: 0.02 mM for terbufos (in 0.1 M KH2PO4, at pH 7.0 and 26°C) [Lequeu 2003]; 0.08 mM for parathion ethyl (in 0.1 M KH2PO4, at pH 7.0 and 26°C) [Lequeu 2003]; 0.09 mM for phorate (in 0.1 M KH2PO4, at pH 7.0 and 26°C) [Lequeu 2003]; 0.13 mM for parathion methyl (in 0.1 M KH2PO4, at pH 7.0 and 26°C) [Lequeu 2003]; 0.15 mM for disulfoton (in 0.1 M KH2PO4, at pH 7.0 and 26°C) [Lequeu 2003]
Function in Zea mays: malfunction (inactivation of peroxygenase results in a dramatic decrease of cuticular epoxide content accompanied by a reduced thickness of the cuticle) [Lequeu 2003]; physiological function (peroxygenase is able to catalyze in vitro the epoxidation step required for the biosynthesis of C18 cutin monomers) [Lequeu 2003]
Source tissue in Zea mays: seed [Lequeu 2003, Rahman 2018b]
Names used in Zea mays: plant peroxygenase [Lequeu 2003]; caleosin/peroxygenase [Rahman 2018b]; CLO/PXG [Rahman 2018b]

Protein in Solanum lycopersicum: studied in [Fuchs 2013]
Substrates and products in Solanum lycopersicum: (+)-(R)-limonene + H2O2 -> (R)-limonene trans-1,2-epoxide (product: 97% of products) [Fuchs 2013]; (-)-(S)-limonene + H2O2 -> (S)-limonene cis-1,2-epoxide (product: 88% of products) [Fuchs 2013]; alpha-terpinene + H2O2 -> cis-1,4-dihydroxy-p-menth-2-ene [Fuchs 2013]; gamma-terpinene + H2O2 -> p-cymene (product: in this reaction, hydroperoxide serves as hydrogen acceptor rather than an oxygen donor) [Fuchs 2013]; linoleic acid + H2O2 -> 15,16-epoxy-9,12-octadecadienoic acid + H2O (product: 25% yield) [Fuchs 2013]; no substrate: geraniol [Fuchs 2013]; nerol + H2O2 -> nerol-2,3-epoxide (product: sole product) [Fuchs 2013]; oleic acid + H2O2 -> 9,10-epoxyoctadecanoic acid (product: 15% yield) [Fuchs 2013]; trans-10,cis-12-linoleic acid + H2O2 -> 12,13-epoxy-10-octadecenoic acid (product: epoxidation occurs only at cis-double bond) [Fuchs 2013]
Cofactors in Solanum lycopersicum: no cofactors required [Fuchs 2013]
KM in Solanum lycopersicum: 0.071 mM for oleic acid (pH 6.0, 40°C) [Fuchs 2013]; 0.078 mM for linoleic acid (pH 6.0, 40°C) [Fuchs 2013]; 0.815 mM for trans-10,cis-12-linoleic acid (pH 6.0, 40°C) [Fuchs 2013]
Subunits in Solanum lycopersicum: x * 27900, calculated, x * 28000, SDS-PAGE [Fuchs 2013]
Molecular weight in Solanum lycopersicum: 27900 Da (x * 27900, calculated, x * 28000, SDS-PAGE) [Fuchs 2013]; 28000 Da (x * 27900, calculated, x * 28000, SDS-PAGE) [Fuchs 2013]
pH optimum in Solanum lycopersicum: 6 [Fuchs 2013]
Temperature optimum in Solanum lycopersicum: 40 °C [Fuchs 2013]
Cloning in Solanum lycopersicum: expression in Saccharomyces cervisiae [Fuchs 2013]

Protein in Triticum aestivum: studied in [Kandel 2005, Hamberg 1996]
Natural substrates and products in Triticum aestivum: oleic acid + fatty acid hydroperoxide -> cis-9,10-epoxystearic acid + ? [Kandel 2005]
Substrates and products in Triticum aestivum: (10E,12Z,9S)-9-hydroperoxy-octadec-10,12-dienoate + H2O2 -> (10E,12Z,9S)-9-hydroxyoctadec-10,12-dienoate + H2O [Hamberg 1996]; (10E,12Z,9S)-9-hydroxy-octadec-10,12-dienoate + H2O2 -> (10E,12R,13S,9S)-12,13-epoxy-9-hydroxy-octadec-10-enoate + H2O [Hamberg 1996]; indole + H2O2 -> indoxyl + H2O [Hamberg 1996]; linoleate + H2O2 -> (12Z,9R,10S)-9,10-epoxyoctadec-12-enoate + H2O [Hamberg 1996]; oleate + H2O2 -> ? [Hamberg 1996]
Cofactors in Triticum aestivum: heme [Hamberg 1996]
Localisation in Triticum aestivum: microsome [Kandel 2005]; membrane [Hamberg 1996]
Source tissue in Triticum aestivum: seed [Kandel 2005, Hamberg 1996]

Protein in Soja hispida: soybean [Henriksen 2001]
Cofactors in Soja hispida: heme [Henriksen 2001]
Metals and ions in Soja hispida: Ca2+ (two atoms per mol enzyme) [Henriksen 2001]; Fe [Henriksen 2001]
Source tissue in Soja hispida: seed coat [Henriksen 2001]
Post-translational modification in Soja hispida: glycoprotein (heterogeneous) [Henriksen 2001]
Molecular weight in Soja hispida: 37000 Da [Henriksen 2001]
Crystal structure in Soja hispida: expressed in Escherichia coli BL21, determined at -173°C as TRIS-complex, 2.8 A resolution, 88.2% overall completeness [Henriksen 2001]
Cloning in Soja hispida: expressed in Escherichia coli BL21 [Henriksen 2001]

Protein in Hordeum vulgare / Hordeum vulgare subsp. vulgare / Secale cereale: studied in [Hamberg 1996]
Substrates and products in Hordeum vulgare / Hordeum vulgare subsp. vulgare / Secale cereale: (10E,12Z,9S)-9-hydroperoxy-octadec-10,12-dienoate + H2O2 -> (10E,12Z,9S)-9-hydroxyoctadec-10,12-dienoate + H2O [Hamberg 1996]; (10E,12Z,9S)-9-hydroxy-octadec-10,12-dienoate + H2O2 -> (10E,12R,13S,9S)-12,13-epoxy-9-hydroxy-octadec-10-enoate + H2O [Hamberg 1996]; indole + H2O2 -> indoxyl + H2O [Hamberg 1996]; linoleate + H2O2 -> (12Z,9R,10S)-9,10-epoxyoctadec-12-enoate + H2O [Hamberg 1996]; oleate + H2O2 -> ? [Hamberg 1996]
Cofactors in Hordeum vulgare / Hordeum vulgare subsp. vulgare / Secale cereale: heme [Hamberg 1996]
Localisation in Hordeum vulgare / Hordeum vulgare subsp. vulgare / Secale cereale: membrane [Hamberg 1996]
Source tissue in Hordeum vulgare / Hordeum vulgare subsp. vulgare / Secale cereale: seed [Hamberg 1996]

Protein in Cycas revoluta: B8XX15 [Pasaribu 2020]
Metals and ions in Cycas revoluta: Ca2+ (contains Ca2+) [Pasaribu 2020]
Source tissue in Cycas revoluta: oil body [Pasaribu 2020]; pollen [Pasaribu 2020]; seed [Pasaribu 2020]
Subunits in Cycas revoluta: x * 27000, SDS-PAGE [Pasaribu 2020]
Names used in Cycas revoluta: caleosin [Pasaribu 2020]

Protein in Aspergillus flavus: studied in [Rahman 2018a]
Function in Aspergillus flavus: physiological function (the enzyme has specific functions in sporulation and aflatoxin production as well as playing roles in lipid droplet function) [Rahman 2018a]
Source tissue in Aspergillus flavus: mycelium [Rahman 2018a]
Names used in Aspergillus flavus: caleosin/peroxygenase [Rahman 2018a]; CLO/PXG [Rahman 2018a]

Protein in Oryza sativa: studied in [Rahman 2018b]
Source tissue in Oryza sativa: seed [Rahman 2018b]
Names used in Oryza sativa: caleosin/peroxygenase [Rahman 2018b]; CLO/PXG [Rahman 2018b]

Protein in Auxenochlorella protothecoides / Capsaspora owczarzaki / Chlamydomonas reinhardtii / Chlorella variabilis / Chlorella vulgaris / Coccomyxa subellipsoidea / Gonium pectorale / Klebsormidium nitens / Marchantia polymorpha / Monoraphidium neglectum / Physcomitrium patens / Selaginella moellendorffii / Sorangium cellulosum / Volvox carteri: studied in [Rahman 2018b]
Names used in Auxenochlorella protothecoides / Capsaspora owczarzaki / Chlamydomonas reinhardtii / Chlorella variabilis / Chlorella vulgaris / Coccomyxa subellipsoidea / Gonium pectorale / Klebsormidium nitens / Marchantia polymorpha / Monoraphidium neglectum / Physcomitrium patens / Selaginella moellendorffii / Sorangium cellulosum / Volvox carteri: caleosin/peroxygenase [Rahman 2018b]; CLO/PXG [Rahman 2018b]

Protein in Aspergillus flavus NRRL3357: studied in [Rahman 2018a]

References:
[Henriksen 2001] Henriksen, A.; Mirza, O.; Indiani, C.; Teilum, K.; Smulevich, G.; Welinder, K.G.; Gajhede, M. Structure of soybean seed coat peroxidase: a plant peroxidase with unusual stability and haem-apoprotein interactions (2001), Protein Sci., 10, 108-115.
[Kandel 2005] Kandel, S.; Morant, M.; Benveniste, I.; Blee, E.; Werck-Reichhart, D.; Pinot, F. Cloning, functional expression, and characterization of CYP709C1, the first sub-terminal hydroxylase of long chain fatty acid in plants. Induction by chemicals and methyl jasmonate (2005), J. Biol. Chem., 280, 35881-35889.
[Lequeu 2003] Lequeu, J.; Fauconnier, M.L.; Chammai, A.; Bronner, R.; Blee, E. Formation of plant cuticle: evidence for the occurrence of the peroxygenase pathway (2003), Plant J., 36, 155-164.
[Hamberg 1996] Hamberg, M.; Hamberg, G. Peroxygenase-catalyzed fatty acid epoxidation in cereal seeds. Sequential oxidation of linoleic acid into 9(S),12(S),13(S)-trihydroxy-10(E)-octadecenoic acid (1996), Plant Physiol., 110, 807-815.
[Fuchs 2013] Fuchs, C.; Schwab, W. Epoxidation, hydroxylation and aromatization is catalyzed by a peroxygenase from Solanum lycopersicum (2013), J. Mol. Catal. B, 96, 52-60.
[Rahman 2018a] Rahman, F.; Hassan, M.; Hanano, A.; Fitzpatrick, D.A.; McCarthy, C.G.P.; Murphy, D.J. Evolutionary, structural and functional analysis of the caleosin/peroxygenase gene family in the Fungi (2018), BMC Genomics, 19, 976 .
[Pasaribu 2020] Pasaribu, B.; Fu, J.H.; Jiang, P.L. Identification and characterization of caleosin in Cycas revoluta pollen (2020), Plant Signal. Behav., 15, 1779486 .
[Rahman 2018b] Rahman, F.; Hassan, M.; Rosli, R.; Almousally, I.; Hanano, A.; Murphy, D.J. Evolutionary and genomic analysis of the caleosin/peroxygenase (CLO/PXG) gene/protein families in the Viridiplantae (2018), PLoS ONE, 13, e0196669 .